MNXR193097: medium-chain-fatty-acid--[acyl-carrier-protein] ligase

Reaction: decanoate + ATP + a soluble [acyl-carrier protein] = diphosphate + AMP + O-(S-decanoylpantetheine-4'-phosphoryl)-L-serine residue
Mass and charge balanced.
Compounds:
- decanoate (MNXM1043; chebi:27689), C10H19O2, charge -1, SMILES CCCCCCCCCC(=O)[O-]
- ATP (MNXM3; chebi:30616), C10H12N5O13P3, charge -4, SMILES NC1=NC=NC2=C1N=CN2[C@@H]1O[C@H](COP(=O)([O-])OP(=O)([O-])OP(=O)([O-])[O-])[C@@H](O)[C@H]1O
- a soluble [acyl-carrier protein] (MNXM740695; metacycM:ACP), C14H25N3O8PS*2, charge -1, SMILES [*]N[C@@H](COP(=O)([O-])OCC(C)(C)[C@@H](O)C(=O)NCCC(=O)NCCS)C([*])=O
- diphosphate (MNXM11; chebi:33019), HO7P2, charge -3, SMILES [H]OP(=O)([O-])OP(=O)([O-])[O-]
- AMP (MNXM728294; chebi:456215), C10H12N5O7P, charge -2, SMILES NC1=NC=NC2=C1N=CN2[C@@H]1O[C@H](COP(=O)([O-])[O-])[C@@H](O)[C@H]1O
- O-(S-decanoylpantetheine-4'-phosphoryl)-L-serine residue (MNXM728617; chebi:78468), C24H43N3O9PS*2, charge -1, SMILES [*]N[C@@H](COP(=O)([O-])OCC(C)(C)[C@@H](O)C(=O)NCCC(=O)NCCSC(=O)CCCCCCCCC)C([*])=O
EC numbers: 6.2.1.47 (medium-chain-fatty-acid--[acyl-carrier-protein] ligase)

The same reaction in each source database:
- MetaCyc RXN-21395: decanoate + a soluble [acyl-carrier protein] + ATP => a decanoyl-[acp] + AMP + diphosphate
